Pard6b (MGI:MGI:2135605)
Organism: Mus musculus
Type: Gene Ontology causal activity model

Other statements:
- Pard6b (located in apical part of cell (part of blastocyst)) [PMID 34166821]
- Pard6b (located in apical part of cell (part of compacted morula; part of early embryonic cell (metazoa))) [PMID 15950600]
- Pard6b (located in apical part of cell (part of trophectoderm; part of trophectodermal cell)) [PMID 15950600]
- Pard6b (located in apical plasma membrane (part of 8-cell stage embryo)) [PMID 22333836]
- Pard6b (located in bicellular tight junction (part of early embryonic cell (metazoa); part of compacted morula)) [PMID 15950600]
- Pard6b (located in bicellular tight junction (part of inner cell mass; part of early embryonic cell (metazoa))) [PMID 15950600]
- Pard6b (located in bicellular tight junction (part of trophectoderm; part of trophectodermal cell)) [PMID 15950600]
- Pard6b (located in cell cortex (part of inner cell mass; part of early embryonic cell (metazoa))) [PMID 15950600]
- Pard6b (located in nucleus (part of 2-cell stage embryo; part of early embryonic cell (metazoa))) [PMID 15950600]
- Pard6b (located in nucleus (part of 4-8 cell stage embryo; part of early embryonic cell (metazoa))) [PMID 15950600]
- Pard6b (located in nucleus (part of 8-cell stage embryo)) [PMID 22333836]